TMEM163 (Homo sapiens): relations recorded in Comparative Toxicogenomics Database
Gene-to-gene relations here were derived automatically, often by joining two papers through a shared chemical. They need not mean that one gene acts on the other.

TMEM163 has its expression controlled by NOG [PMID 27188386].
TMEM163 is affected by (-)-demecolcine [PMID 23649840]; 17beta-estradiol [PMID 20660070]; Arsenic Trioxide [PMID 26705709]; FR900359 [PMID 37730182]; Vincristine [PMID 23649840]; aflatoxin B1 [PMID 20106945, 30157460]; all-trans-retinoic acid [PMID 20488242, 21934132]; benzo[a]pyrene [PMID 20064835, 27901495]; benzo[e]pyrene [PMID 30157460]; bis(2-ethylhexyl) phthalate [PMID 31163220]; cadmium atom [PMID 35301059]; cylindrospermopsin [PMID 24921660]; dorsomorphin [PMID 27188386]; entinostat [PMID 27188386]; ethyl methanesulfonate [PMID 23649840]; formaldehyde [PMID 23649840]; mercury dibromide [PMID 26272509, 27188386]; methapyrilene [PMID 30157460]; p-chloromercuribenzoic acid [PMID 26272509, 27188386]; panobinostat [PMID 26272509, 27188386]; phenylmercury acetate [PMID 26272509, 27188386]; progesterone [PMID 20660070]; sunitinib [PMID 31533062]; triclosan [PMID 30510588]; valproic acid [PMID 23179753, 24383497, 24935251, 25979313, 26272509, 27188386 and 1 more].
TMEM163 is affected by vorinostat [PMID 27188386].